# PTPRE
Organism: Homo sapiens
Identifier: P23469
Protein name: Receptor-type tyrosine-protein phosphatase epsilon

Regulation collected from pathway and interaction resources:
1. FYN (Tyrosine-protein kinase Fyn) acts on PTPRE [HPRD, PhosphoPoint; PMID 14980517, 15588985]
2. MAPK3 (Mitogen-activated protein kinase 3) acts on PTPRE [HPRD, PhosphoPoint; PMID 12754301, 15588985]
3. SRC (Proto-oncogene tyrosine-protein kinase Src) acts on PTPRE [HPRD, PhosphoPoint; PMID 15522235, 15845350]
4. YES1 (Tyrosine-protein kinase Yes) acts on PTPRE [HPRD, PhosphoPoint; PMID 14980517, 15588985]
5. MAPK1 (Mitogen-activated protein kinase 1) acts on PTPRE [HPRD, PhosphoPoint; PMID 12754301]
6. Signalling regulators without a cited paper, each acts on PTPRE: INSR [PhosphoPoint]
7. AR (Androgen receptor) regulates transcription of PTPRE [HTRIdb; PMID 20610535]
8. FOXP3 (Forkhead box protein P3) regulates transcription of PTPRE [HTRIdb; PMID 20554955]
9. STAT6 (Signal transducer and activator of transcription 6) regulates transcription of PTPRE [PAZAR; PMID 21828071]
10. Binding partners, no direction known: GRB2 [BioGRID, HINT, HPRD; PMID 10490839, 27880917, 28330616, 33961781]; PTPRE [HINT, HPRD; PMID 12861030, 15978577, 30289412, 10921884]

Intercellular roles and location: cell surface, extracellular, intracellular, plasma membrane, plasma membrane transmembrane, receptor, transmembrane
NetPath pathways: Epidermal growth factor receptor (EGFR)